Pathway figure: Neuroprotective Potential of Chrysin: Mechanistic Insights and Therapeutic Potential for Neurological Disorders
Paper: Neuroprotective Potential of Chrysin: Mechanistic Insights and Therapeutic Potential for Neurological Disorders. Awanish Mishra, et al. Molecules. 2021 Nov;26(21):6456. PMC8588021, F3
Possible Homo sapiens genes, matched automatically to the figure's text: KEAP1, NQO1, GCLC, IL1B

Caption: Modulation of the NRF-2 and NF-κB pathway by chrysin. ROS/RNS mediate the alteration of NRF-2 signaling and interconnect with the NF-κB signaling pathway. NRF-2 signaling activates the expression of antoxidant proteins viz, heme oxygenase-1 (HO-1), NAD(P)H quinone oxidoreductase 1 (NQO-1) and Glutamate-cysteine ligase catalytic subunit (GCLC, a rate-limiting enzyme for glutathione synthesis). The degradation of heme produces carbon monoxide (CO), which suppresses redox-sensitive NF-κB activation. The plausible sites of action of chrysin are illustrated.
